MNXR151275: glycerol-3-phosphate 1-O-acyltransferase

Reaction: sn-glycerol 3-phosphate (MNXM66) + O-(S-hexadecanoylpantetheine-4'-phosphoryl)-L-serine residue (MNXM728537) = 1-hexadecanoyl-sn-glycero-3-phosphate (MNXM732965) + a soluble [acyl-carrier protein] (MNXM740695)
Mass and charge balanced.
Compounds:
- sn-glycerol 3-phosphate (MNXM66; chebi:57597), C3H7O6P, charge -2, SMILES O=P([O-])([O-])OC[C@H](O)CO
- O-(S-hexadecanoylpantetheine-4'-phosphoryl)-L-serine residue (MNXM728537; chebi:78483), C30H55N3O9PS*2, charge -1, SMILES [*]N[C@@H](COP(=O)([O-])OCC(C)(C)[C@@H](O)C(=O)NCCC(=O)NCCSC(=O)CCCCCCCCCCCCCCC)C([*])=O
- 1-hexadecanoyl-sn-glycero-3-phosphate (MNXM732965; chebi:57518), C19H37O7P, charge -2, SMILES CCCCCCCCCCCCCCCC(=O)OC[C@@H](O)COP(=O)([O-])[O-]
- a soluble [acyl-carrier protein] (MNXM740695; metacycM:ACP), C14H25N3O8PS*2, charge -1, SMILES [*]N[C@@H](COP(=O)([O-])OCC(C)(C)[C@@H](O)C(=O)NCCC(=O)NCCS)C([*])=O
EC numbers: 2.3.1.15 (glycerol-3-phosphate 1-O-acyltransferase)

The same reaction in each source database:
- MetaCyc RXN-17018: a palmitoyl-[acp] + sn-glycerol 3-phosphate => 1-palmitoyl-sn-glycerol 3-phosphate + a soluble [acyl-carrier protein]
